A KEGG ortholog group

Functional classification
- KEGG Orthology (KO) > Brite Hierarchies > Protein families: genetic information processing > Ubiquitin system
- Ubiquitin system > Ubiquitin ligases (E3) > Multi subunit Ring-finger type E3 > Cul5 complex > Target recognizing subunit

This ortholog is ankyrin repeat and SOCS box protein 11.
KEGG ortholog K10333
Symbol: ASB11

Genes in model organisms
- Homo sapiens (human): ASB11
- Mus musculus (house mouse): Asb11
- Rattus norvegicus (rat): Asb11
- Danio rerio (zebrafish): asb11

References
- Andresen CA et al. Protein interaction screening for the ankyrin repeats and suppressor of cytokine signaling (SOCS) box (ASB) family identify Asb11 as a novel endoplasmic reticulum resident ubiquitin ligase. J Biol Chem 289:2043-54 (2014) doi:10.1074/jbc.M113.534602
